Alternative signaling by B2-ARs
β-Adrenoceptor Inverse Agonists in Asthma. Burton F. Dickey, et al. Curr Opin Pharmacol. ;10(3):254-259. PMC2905467, F2

Alternative signaling by β2-ARs. Activation of β2-AR leads to both β-arrestin-dependent and G protein-dependent signaling. Acute β2-AR activation attenuates the asthma phenotype via the G protein-dependent pathway in airway smooth muscle cells. The asthma inflammation phenotype is significantly diminished when β2-AR or β-arrestin-2 is absent or when a β2-AR inverse agonist is chronically administered. The dotted lines represent a proposed pathway underlying the asthma phenotype that requires activation of a β2-AR-mediated β-arrestin-2-dependent signaling pathway. (β2-AR, beta-2-adrenergic receptor; βarr2, β-arrestin-2; KO, knock-out; MAPK, mitogen-activatged protein kinase; AHR, airway hyperresponsiveness; ASM, airway smooth muscle).

Possible Mus musculus genes, matched automatically to the figure's text: epi, gs, Gs, Ahr
